Caption: Insulin signaling pathway and insulin insensitive. The inner part of insulin receptor (IR) reveals a tyrosine kinase activity and coupled with multifunctional docking proteins IRS-1 and IRS-2. The in turn signaling leads to an activation of the MAPK cascade involved in mitogenesis and the open status of a hexose transporter protein (GLUTs) which is located in the cell membrane and is the only channel for glucose entery into cells. The decreased serine/threonine phosphorylation of IR, inactivates hexokinase and glycogen synthase, as well as defects in the phosphorylation of glucose transporter protein (GLUT4) and genetic primary defect in mitochondrial fatty acid oxidation, leading to insulin resistance and an increase of triglyceride synthesis contribute to this insulin insensitivity. The action sites of hypoglycemia herbs are indicated with red arrows[].
Paper: Phytotherapy in diabetes: Review on potential mechanistic perspectives. Hanan S El-Abhar, et al. World J Diabetes. 2014 Apr 15;5(2):176-197. PMC3990312, Figure 2
Pathway figure: Insulin signaling pathway and insulin insensitive
